NUP133: pathway-derived functional interactions
Reactome functional interaction network. Organism: Homo sapiens.

- NUP133 acts on [activation, catalysis, same complex, shared input] KPNB1, RAN.
- NUP133 acts on [activation, catalysis] KPNA1.
- NUP133 acts on [activation, same complex, shared input] ALYREF, CASC3, EIF4A3, MAGOH, MAGOHB, NCBP1, NCBP2, NXF1, NXF2, NXT1, POLDIP3, RBM8A, RNPS1, SRRM1, UPF3B, XPO1.
- NUP133 acts on [activation, shared input] CDC40, CHTOP, DHX38, SARNP, SLU7, SRSF1, SRSF11, SRSF2, SRSF3, SRSF4, SRSF5, SRSF6, SRSF7, SRSF9, THOC1, THOC2, THOC3, THOC5, THOC6, THOC7, U2AF1, U2AF1L4, U2AF2, ZC3H11A.
- NUP133 acts on [activation] CPSF1, CPSF2, CPSF3, CPSF4, DDX20, EIF4E, FIP1L1, GEMIN2, GEMIN4, GEMIN5, GEMIN6, GEMIN7, GEMIN8, PHAX, SLBP, SMN1, SNRPB, SNRPD1, SNRPD2, SNRPD3, SNRPE, SNRPF, SNRPG, SNUPN, SYMPK, WDR33.
- NUP133 acts on [catalysis, same complex, shared input] AURKB, BIRC5, CDCA8, INCENP, RANBP2.
- NUP133 acts on [catalysis, same complex] UBE2I.
- NUP133 acts on [catalysis, same reaction] KPNA2.
- NUP133 acts on [catalysis] AGO2, GCK, GCKR, HDAC4, HIKESHI, HNRNPC, HSPA1B, IPO8, KPNA3, KPNA4, KPNA5, KPNA7, MDM2, PML, SP100, SUMO1, SUMO2, SUMO3, TOP2A, XPOT.
- NUP133 inhibits (-) [inhibition] IRF3, IRF7.
- NUP133 is acted on by [catalysis, same complex, shared input] PLK1.
- NUP133 is acted on by [catalysis] CCNB1, CCNB2, CDK1, ESPL1, NEK6, NEK9.
- NUP133 is functionally linked, without direction, to [same complex, same reaction, shared input] CDC42, DIAPH2.
- NUP133 is functionally linked, without direction, to [same complex, shared input] AAAS, AHCTF1, B9D2, BANF1, BUB1, BUB1B, BUB3, CDC20, CDCA5, CENPA, CENPC, CENPE, CENPF, CENPH, CENPI, CENPK, CENPL, CENPM, CENPN, CENPO, CENPP, CENPQ, CENPS, CENPT, CENPU, CKAP5, CLASP1, CLASP2, CLIP1, DSN1, DYNC1H1, DYNC1I1, DYNC1I2, DYNC1LI1, DYNC1LI2, DYNLL1, DYNLL2, EML4, ERCC6L, HMGA1, ITGB3BP, KIF18A, KIF2A, KIF2B, KIF2C, KNL1, KNTC1, MAD1L1, MAD2L1, MAPRE1, MIS12, NDC1, NDC80, NDE1, NDEL1, NPM1, NSL1, NUDC, NUF2, NUP107, NUP153, NUP155, NUP160, NUP188, NUP205, NUP210, NUP214, NUP35, NUP37, NUP42, NUP43, NUP50, NUP54, NUP58, NUP62, NUP85, NUP88, NUP93, NUP98, PAFAH1B1, PDS5A, PDS5B, PMF1, POM121, POM121C, PPP1CC, PSIP1, RAD21, RAE1, RANGAP1, RCC2, RPS27, SEC13, SEH1L, SGO1, SGO2, SKA1, SKA2, SMC1A, SMC3, SPC24, SPC25, SPDL1, STAG1, STAG2, TAOK1, TNPO1, TPR, WAPL, ZW10, ZWILCH, ZWINT.
- NUP133 is functionally linked, without direction, to [same reaction] GLE1, PIAS3.
- NUP133 is inhibited by (-) [inhibition] ISG15.